Relations of Homo sapiens DUSP5 in Comparative Toxicogenomics Database, through Pathway Commons
Pathway Commons computed the links between genes from records about chemicals. Many just mean that two genes share a chemical or a treatment in the cited papers.

DUSP5 has its expression controlled by AGT; BRCA1 [PMID 25522274]; ESR2 [PMID 19059307]; GPER1 [PMID 19153601]; INS [PMID 28628672]; NOG [PMID 27188386]; PPARA [PMID 19710929]; TGFB1 [PMID 30165855]; TP53 [PMID 12944906, 15016801].
DUSP5 is affected by (-)-demecolcine [PMID 23649840]; (-)-epigallocatechin 3-gallate [PMID 22079256]; 17alpha-ethynylestradiol [PMID 18936297, 20170705, 26865667]; 17beta-estradiol [PMID 19153601, 19619570, 20106945, 23019147, 25321415, 30165855 and 1 more]; 2,3,7,8-tetrachlorodibenzodioxine [PMID 12377990, 19578757, 19619570, 19933214, 20106945, 21632981]; 2-palmitoylglycerol [PMID 37199045]; 3-isobutyl-1-methyl-7H-xanthine [PMID 28628672]; 4,4'-sulfonyldiphenol [PMID 25912373, 30951980]; 5-aza-2'-deoxycytidine [PMID 23300844]; 5-fluorouracil; Arsenic Trioxide [PMID 20016248]; BKM120 [PMID 36139627]; CGP 52608 [PMID 28238834]; Copper [PMID 20971185, 24690739, 30911355]; Glyphosate [PMID 31295307]; Lactic Acid [PMID 30851411]; Licochalcone B [PMID 33647349]; N(alpha)-methyl-L-tryptophan [PMID 31054353]; N-Nitrosopyrrolidine [PMID 32234424]; N-methyl-4-phenylpyridinium [PMID 24810058]; N-nitrosodiethylamine [PMID 21527772, 24535843]; Rosiglitazone [PMID 25596134]; S-(1,2-dichlorovinyl)-L-cysteine [PMID 35811015]; Silver [PMID 26014281, 28959546]; Tanshinone I [PMID 15849732].
DUSP5 is affected by Zinc deficiency [PMID 18593933, 22171008]; acrylamide [PMID 32763439]; afimoxifene [PMID 19153601]; aflatoxin B1 [PMID 20106945, 21632981, 21641981, 27153756, 32234424]; all-trans-retinoic acid [PMID 20488242, 23724009, 33167477]; alpha-naphthoflavone [PMID 19578757]; aristolochic acid A [PMID 33212167]; azathioprine [PMID 22623647]; benzo[a]pyrene [PMID 21632981, 21871943, 22316170, 27901495, 30157460, 32234424]; benzo[a]pyrene diol epoxide I [PMID 20382639]; benzo[e]pyrene [PMID 30157460]; bexarotene [PMID 17178900]; bilirubin IXalpha [PMID 20196124]; bis(2-ethylhexyl) phthalate [PMID 31163220]; bisphenol A [PMID 20170705, 21786754, 25181051, 28628672]; butan-1-ol [PMID 29432896]; cadmium atom [PMID 24284285]; cadmium dichloride [PMID 19010381, 21297351, 25596134]; calcitriol [PMID 16002434, 21592394]; cannabidiol [PMID 33244087]; chelator [PMID 30911355]; chloroacetaldehyde [PMID 25596134]; chloropicrin [PMID 26352163]; chromium(6+) [PMID 27793765]; cidofovir anhydrous [PMID 25596134].
DUSP5 is affected by cisplatin [PMID 23300844, 25596134, 27392435, 27594783]; cobalt dichloride [PMID 19320972, 22941251, 24386269, 24612858]; copper(II) sulfate [PMID 19549813]; crocidolite asbestos [PMID 18687144, 25757056]; curcumin [PMID 17198877]; cyclosporin A [PMID 20106945, 21632981, 25562108, 25596134, 27989131]; cylindrospermopsin [PMID 24921660]; dexamethasone [PMID 28628672]; diallyl trisulfide [PMID 34995734]; dimethylarsinous acid [PMID 23487506]; dinophysistoxin 1 [PMID 28939011]; dioxygen [PMID 19578757, 25596134]; disulfiram [PMID 24690739]; dorsomorphin [PMID 27188386]; entinostat [PMID 26272509, 27188386]; febuxostat [PMID 35866629]; fenofibrate [PMID 25596134]; genistein [PMID 20884965, 26865667]; hydrogen peroxide [PMID 18687144]; hydroquinone [PMID 31256213]; ibuprofen [PMID 25596134]; indometacin [PMID 28628672]; iron dichloride [PMID 35984750]; leflunomide [PMID 28988120]; lipopolysaccharide [PMID 35811015].
DUSP5 is affected by malathion [PMID 37047231]; mercury dibromide [PMID 26272509, 27188386]; metformin [PMID 25596134]; methapyrilene [PMID 30157460]; methylisothiazolinone [PMID 31629900]; methylmercury chloride [PMID 23458150, 28001369]; mono(2-ethylhexyl) phthalate [PMID 16809437, 36695872]; naphthoquinone [PMID 23811387]; nickel atom [PMID 25583101]; nickel sulfate [PMID 16780908]; p-chloromercuribenzoic acid [PMID 26272509, 27188386]; panobinostat [PMID 26272509, 27188386]; paracetamol [PMID 17202762, 29067470, 29246445, 33387578]; perfluorononanoic acid [PMID 32588087]; phenobarbital [PMID 19159669]; phenylmercury acetate [PMID 26272509, 27188386]; pirinixic acid [PMID 19710929]; potassium chromate [PMID 22079256]; progesterone [PMID 18037150]; quercetin [PMID 21632981]; raloxifene hydrochloride [PMID 19059307]; resorcinol [PMID 22623647]; silicon dioxide [PMID 22300531, 23221170, 25351596, 25895662]; sodium arsenite [PMID 29301061]; sotorasib [PMID 36139627].
DUSP5 is affected by sulforaphane [PMID 26833863]; sunitinib [PMID 31533062]; tamoxifen [PMID 15604281, 19059307]; temozolomide [PMID 31758290]; tert-butyl hydroperoxide [PMID 15336504]; testosterone [PMID 21592394]; thapsigargin [PMID 29453283]; trametinib [PMID 36139627]; trichostatin A [PMID 24935251, 26272509, 27188386, 28542535]; triclosan [PMID 29596926, 30510588]; triphenyl phosphate [PMID 35776891]; tris(2-butoxyethyl) phosphate [PMID 29024780]; tunicamycin [PMID 29453283]; urethane [PMID 28818685]; valproic acid [PMID 23179753, 23527032, 24383497, 24935251, 25979313, 26272509 and 3 more]; valsartan [PMID 19225232]; vanadyl sulfate [PMID 16330358]; zoledronic acid [PMID 24714768, 25596134].
DUSP5 is in a complex with RORA.